Transcription factor: Irf3 (interferon regulatory factor 3)
Species: Mus musculus
Database: TRRUST v2
Content: regulatory links found by sentence-based text mining and checked by hand

Activated targets (5):
- Usp18 (ubiquitin specific peptidase 18): PMID 11854279
- Ifna1 (interferon alpha 1): PMID 11162841
- Socs2 (suppressor of cytokine signaling 2): PMID 22291912
- H4c14 (H4 clustered histone 14): PMID 11278666
- Pvr (poliovirus receptor): PMID 23349877

Repressed targets (1):
- Pura (purine rich element binding protein A): PMID 21062477

Targets reported both ways (3):
- Ifna (interferon alpha complex region): PMID 12453636, 10933732, 9446577
- Ifnb1 (interferon beta 1, fibroblast): PMID 12821121, 19108859, 20346968, 9541017, 9446577, 12482655, 17845078, 21596780, 9877175
- Il12a (interleukin 12a): PMID 16219795, 16824573

Targets, direction not stated (2):
- Il23a (interleukin 23, alpha subunit p19): PMID 22127978
- Ifna4 (interferon alpha 4): PMID 9446577, 9707562
